Olfr689 (MGI:MGI:3030523)
Organism: Mus musculus
Type: Gene Ontology causal activity model

Annotated activities:
- Or56b35 acts causally upstream of or within sensory perception of smell [sequence alignment: PMID 14611657]
- Or56b35 acts causally upstream of or within G protein-coupled receptor signaling pathway [sequence alignment: PMID 14611657]
- Or56b35 has olfactory receptor activity [sequence alignment: PMID 14611657]
Other statements:
- Or56b35 (located in membrane) [sequence alignment: PMID 14611657]